COX19 (SGD:S000007245)
GO-CAM causal activity model. Organism: Saccharomyces cerevisiae S288C.

Annotated activities:
- COX19 has copper ion binding [direct assay: PMID 17237235]
- COX19 acts in metal ion transport [direct assay: PMID 12171940]
- COX19 acts in mitochondrial respiratory chain complex IV assembly [direct assay: PMID 12171940]
Other statements:
- COX19 (located in cytosol) [direct assay: PMID 12171940]
- COX19 (located in mitochondrial intermembrane space) [direct assay: PMID 12171940]